Ligand: atorvastatin
Type: synthetic organic, approved drug

Targets:
- hydroxymethylglutaryl-CoA reductase [Hmgcr] (inhibitor, competitive; pIC50 8.9; rat; PMID 11256847)
- hydroxymethylglutaryl-CoA reductase [HMGCR] (inhibitor, competitive; pIC50 8.1; human; PMID 11349148)
- hydroxymethylglutaryl-CoA reductase [HMGCR] (inhibitor, competitive; pKi 7.8; human; PMID 16128575)